Pathway figure: SOAT1 abrogates cholesterol feedback inhibition to promote mevalonate pathway dependency in PDAC
Paper: SOAT1 promotes mevalonate pathway dependency in pancreatic cancer. Tobiloba E. Oni, et al. J Exp Med. 2020 Sep 7;217(9):e20192389. PMC7478739, F6
Possible Homo sapiens genes, matched automatically to the figure's text: LDLR, RHO, SOAT1, HMGCR

Caption: SOAT1 abrogates cholesterol feedback inhibition to promote mevalonate pathway dependency in PDAC. Model illustrating the role of SOAT1 in sustaining the activity of the mevalonate pathway. (A and B) Typically, compared with normal and preneoplastic pancreatic cells (A), SOAT1 levels, SREBP2 activity, and the expression of mevalonate pathway genes are up-regulated in PDAC cells with mutant p53 and LOH of WT p53 (B). (C and D) SOAT1 abrogation and consequential mevalonate pathway inhibition do not affect the proliferation of normal and preneoplastic pancreatic cells (C), whereas they significantly impair the proliferation of PDAC cells with mutant p53 that have undergone p53 LOH (D). SREBP2-p, inactive SREBP2 precursor. SREBP2-m, mature SREBP2 protein.
